Ortholog: hydrogenase expression/formation protein HypE
KEGG ortholog K04655
Symbol: hypE

Functional classification:
KEGG Orthology (KO) > Not Included in Pathway or Brite > Unclassified: genetic information processing > Protein processing

Genes in model organisms:
Escherichia coli K-12 MG1655: hypE
Synechocystis sp. PCC 6803: hypE

Cross-references:
COG: COG0309

References:
Hansel A et al. Cloning and characterisation of a hyp gene cluster in the filamentous cyanobacterium Nostoc sp. strain PCC 73102. FEMS Microbiol Lett 201:59-64 (2001) doi:10.1111/j.1574-6968.2001.tb10733.x
